# Cefoxitin
KEGG drug group DG00557

## Class
  Antibacterial
  DG01710  beta-Lactam antibiotic
  DG01714  Cephalosporin skeleton group
  DG01488  Cephem
  DG01775  Second-generation cephalosporin

## Members
  D02345  Cefoxitin (USAN/INN)
  D00913  Cefoxitin sodium (JAN/USP)  <US>

## Comment
  ATC code: J01DC01
